Mzt2: innate immunity interactions
Curated in InnateDB. Organism: Mus musculus.

- Stat4 interacts with Mzt2 (transcriptional regulation; Mzt2 dna). chromatin immunoprecipitation array, CD4-positive helper T cell, PMID 19710469